Glycoasparagine GP-IVD
KEGG glycan G02858
Also called: (GlcNAc)2 (Man)6 (Asn)1

[Properties]
- Mass: 1379.2 (Asn)
- Composition: (GlcNAc)2 (Man)6 (Asn)1

[Cross-references]
- CCSD
- GlyTouCan: G00702NP
- JCGGDB: JCGG-STR013870
